7,8-dihydroneopterin triphosphate biosynthesis in Streptomyces griseus subsp. griseus (strain JCM 4626 / CBS 651.72 / NBRC 13350 / KCC S-0626 / ISP 5235)

Class: Cofactor biosynthesis

Sub-pathway: 7,8-dihydroneopterin triphosphate from GTP
Step 1 of 1: GTP cyclohydrolase 1, gene folE (SGR_4089), UniProt B1VSG4, EC 3.5.4.16
  GTP + H2O = 7,8-dihydroneopterin 3'-triphosphate + formate + H(+) [RHEA:17473]
  Evidence for the pathway: by sequence model
